Aldh1b1 (MGI:MGI:1919785)
Organism: Mus musculus
Type: Gene Ontology causal activity model

Other statements:
- Aldh1b1 (located in mitochondrion) [PMID 18614015]